Pathway: Vibrio cholerae infection
KEGG reference pathway map05110
Class: Human Diseases > Infectious disease: bacterial

Cholera toxin (CTX) is one of the main virulence factors of Vibrio cholerae. Once secreted, CTX B-chain (CTXB) binds to ganglioside GM1 on the surface of the host's cells. After binding takes place, the entire CTX complex is carried from plasma membrane (PM) to endoplasmic reticulum (ER). In the ER, the A-chain (CTXA) is recognized by protein disulfide isomerase (PDI), unfolded, and delivered to the membrane where the membrane-associated ER-oxidase, Ero1, oxidizes PDI to release the CTXA into the protein-conducting channel, Sec61. CTXA is then retro-translocated to the cytosol and induces water and electrolyte secretion by increasing cAMP levels via adenylate cyclase (AC) to exert toxicity. Other than CTX, Vibrio cholerae generates several toxins that are perilous to eukaryotic cells. Zonula occludens toxin (ZOT) causes tight junction disruption through protein kinase C-dependent actin polymerization. RTX toxin (RtxA) causes actin depolymerization by covalently cross-linking actin monomers into dimers, trimers, and higher multimers. Vibrio cholerae cytolysin (VCC) is an important pore-forming toxin. The assembly of VCC anion channels in cells cause vacuolization and lysis.

Interactions and regulation
  hlyA activates Cl- by phosphorylation.
  hlyA acts indirectly on ATPeV1A group (ATPeV1A, ATPeV1B, ATPeV1C, ATPeV1D, ATPeV1E, ATPeV1F, ATPeV1G, ATPeV0E, ATPeV0A, ATPeV0D, ATPeV1H, ATPeVS1, ATPeV0C, ATPeV0B).
  ATPeV1A group activates H+ by phosphorylation.
  ctxA binds KDELR and PDIA4.
  ERO1L activates PDIA4.
  ARF1_2 activates ctxA.
  ctxA activates GNAS and SEC61A/SEC61B/SEC61G.
  ctxA dissociates from PDIA4.
  GNAS activates ADCY3/ADCY9.
  ctxB activates D-Galactosyl-N-acetyl-D-galactosaminyl-(N-acetylneuraminyl)-D-galactosyl-D-glucosylceramide by phosphorylation.
  KCNQ1 activates Potassium cation by phosphorylation.
  KCNQ1 activates PKA, SLC12A2 and ADCY3/ADCY9 by phosphorylation via 3',5'-Cyclic AMP.
  PKA activates ADCY3/ADCY9 by phosphorylation via 3',5'-Cyclic AMP.
  PKA activates CFTR by phosphorylation.
  CFTR activates Cl- by phosphorylation.
  SLC12A2 activates Potassium cation, Sodium cation and Cl- by phosphorylation.
  SLC12A2 activates PKA and ADCY3/ADCY9 by phosphorylation via 3',5'-Cyclic AMP.
  zot activates PLCG1/PLCG2.
  rtxA inhibits ACTB_G1.
  PRKCA activates PLCG1/PLCG2 by phosphorylation via Diacylglycerol.
  PRKCA activates ACTB_G1 by phosphorylation.

Orthologs on the map
  phosphatidylinositol phospholipase C, gamma-1 (PLCG1, K01116) [EC 3.1.4.11]: human PLCG1
  V-type H+-transporting ATPase subunit H (ATPeV1H, K02144): human ATP6V1H; budding yeast VMA13
  V-type H+-transporting ATPase subunit A (ATPeV1A, ATP6A, K02145) [EC 7.1.2.2]: human ATP6V1A; budding yeast VMA1
  V-type H+-transporting ATPase subunit d (ATPeV0D, ATP6D, K02146): human ATP6V0D2, ATP6V0D1; budding yeast VMA6
  V-type H+-transporting ATPase subunit B (ATPeV1B, ATP6B, K02147): human ATP6V1B1, ATP6V1B2; budding yeast VMA2
  V-type H+-transporting ATPase subunit C (ATPeV1C, ATP6C, K02148): human ATP6V1C2, ATP6V1C1; budding yeast VMA5
  V-type H+-transporting ATPase subunit D (ATPeV1D, ATP6M, K02149): human ATP6V1D; budding yeast VMA8
  V-type H+-transporting ATPase subunit E (ATPeV1E, ATP6E, K02150): human ATP6V1E1, ATP6V1E2; budding yeast VMA4
  V-type H+-transporting ATPase subunit F (ATPeV1F, ATP6S14, K02151): human ATP6V1FP2, ATP6V1F; budding yeast VMA7
  V-type H+-transporting ATPase subunit G (ATPeV1G, ATP6G, K02152): human ATP6V1G3, ATP6V1G2, ATP6V1G1; budding yeast VMA10
  V-type H+-transporting ATPase subunit e (ATPeV0E, ATP6H, K02153): human ATP6V0E2, ATP6V0E1; budding yeast VMA9
  V-type H+-transporting ATPase subunit a (ATPeV0A, ATP6N, K02154): human TCIRG1, ATP6V0A2, ATP6V0A4, ATP6V0A1; budding yeast STV1, VPH1
  V-type H+-transporting ATPase 16kDa proteolipid subunit (ATPeV0C, ATP6L, K02155): human ATP6V0C; budding yeast VMA3, VMA11
  classical protein kinase C alpha type (PRKCA, K02677) [EC 2.7.11.13]: human PRKCA, PRKCB, PRKCG; budding yeast PKC1
  V-type H+-transporting ATPase 21kDa proteolipid subunit (ATPeV0B, ATP6F, K03661): human ATP6V0B; budding yeast VMA16
  V-type H+-transporting ATPase S1 subunit (ATPeVS1, ATP6S1, K03662): human ATP6AP1
  protein kinase A (PKA, K04345) [EC 2.7.11.11]: human PRKACA, PRKACB, PRKACG, PRKX; budding yeast TPK1, TPK3, TPK2
  guanine nucleotide-binding protein G(s) subunit alpha (GNAS, K04632): human GNAS
  potassium voltage-gated channel KQT-like subfamily member 1 (KCNQ1, KV7.1, K04926): human KCNQ1
  cystic fibrosis transmembrane conductance regulator (CFTR, ABCC7, K05031) [EC 5.6.1.6]: human CFTR
  actin beta/gamma 1 (ACTB_G1, K05692): human ACTB, ACTG1
  tight junction protein 1 (TJP1, ZO1, K05701): human TJP1
  phosphatidylinositol phospholipase C, gamma-2 (PLCG2, K05859) [EC 3.1.4.11]: human PLCG2
  tight junction protein 2 (TJP2, ZO2, K06098): human TJP2
  protein transport protein SEC61 subunit gamma and related proteins (SEC61G, SSS1, K07342): human SEC61G; budding yeast SSS1
  ADP-ribosylation factor 1/2 (ARF1_2, K07937): human ARF1; budding yeast ARF2, ARF1
  adenylate cyclase 3 (ADCY3, K08043) [EC 4.6.1.1]: human ADCY3
  adenylate cyclase 9 (ADCY9, K08049) [EC 4.6.1.1]: human ADCY9
  vibriolysin (hap, nprV, K08604) [EC 3.4.24.25]
  protein transport protein SEC61 subunit beta (SEC61B, SBH2, K09481): human SEC61B; budding yeast SBH2, SBH1
  protein disulfide-isomerase A4 (PDIA4, ERP72, K09582) [EC 5.3.4.1]: human PDIA4
  cholera enterotoxin subunit A (ctxA, K10928) [EC 2.4.2.36]
  cholera enterotoxin subunit B (ctxB, K10929)
  toxin coregulated pilin (tcpA, K10930)
  toxin coregulated pilus biosynthesis protein B (tcpB, K10931)
  toxin coregulated pilus biosynthesis outer membrane protein C (tcpC, K10932)
  toxin coregulated pilus biosynthesis protein D (tcpD, K10933)
  toxin coregulated pilus biosynthesis protein E (tcpE, K10934)
  toxin coregulated pilus biosynthesis protein F (tcpF, K10935)
  hemolysin (hlyA, K10948)
  ER lumen protein retaining receptor (KDELR, K10949): human KDELR1, KDELR2, KDELR3; budding yeast ERD2
  ERO1-like protein alpha (ERO1L, K10950) [EC 1.8.4.-]: human ERO1A
  solute carrier family 12 (sodium/potassium/chloride transporter), member 2 (SLC12A2, NKCC1, K10951): human SLC12A2
  accessory cholera enterotoxin (ace, K10952)
  RTX toxin RtxA (rtxA, K10953)
  zona occludens toxin (zot, K10954)
  protein transport protein SEC61 subunit alpha (SEC61A, K10956): human SEC61A1, SEC61A2; budding yeast SSH1, SEC61
  N-acetylglucosamine-binding protein A (gbpA, K21712)
  sialidase (nanH, K23550) [EC 3.2.1.18]

Compounds
  Ammonia (C00014)
  H+ (C00080)
  Diacylglycerol (C00165)
  Potassium cation (C00238)
  3',5'-Cyclic AMP (C00575)
  Cl- (C00698)
  D-myo-Inositol 1,4,5-trisphosphate (C01245)
  Sodium cation (C01330)
  D-Galactosyl-N-acetyl-D-galactosaminyl-(N-acetylneuraminyl)-D-galactosyl-D-glucosylceramide (C04911)

Modules
  Vibrio cholerae pathogenicity signature, cholera toxins (M00850)
  Vibrio cholerae pathogenicity signature, toxin coregulated pilus (M00852)

Diseases
  Cholera (H00110)

Related pathways
  Oxidative phosphorylation (map00190)
  Bacterial secretion system (map03070)
  Tight junction (map04530)
  Biofilm formation - Vibrio cholerae (map05111)

References
  Trucksis M et al. Vibrio cholerae ACE stimulates Ca(2+)-dependent Cl(-)/HCO(3)(-) secretion in T84 cells in vitro. Am J Physiol Cell Physiol 279:C567-77 (2000) doi:10.1152/ajpcell.2000.279.3.C567
  Fullner KJ and Mekalanos JJ. In vivo covalent cross-linking of cellular actin by the Vibrio cholerae RTX toxin. EMBO J 19:5315-23 (2000) doi:10.1093/emboj/19.20.5315
  Lencer WI. Microbes and microbial Toxins: paradigms for microbial-mucosal toxins. V. Cholera: invasion of the intestinal epithelial barrier by a stably folded protein toxin. Am J Physiol Gastrointest Liver Physiol 280:G781-6 (2001) doi:10.1152/ajpgi.2001.280.5.G781
  Moschioni M et al. The Vibrio cholerae haemolysin anion channel is required for cell vacuolation and death. Cell Microbiol 4:397-409 (2002) doi:10.1046/j.1462-5822.2002.00199.x
  Tsai B and Rapoport TA. Unfolded cholera toxin is transferred to the ER membrane and released from protein disulfide isomerase upon oxidation by Ero1. J Cell Biol 159:207-16 (2002) doi:10.1083/jcb.200207120
  Fujinaga Y et al. Gangliosides that associate with lipid rafts mediate transport of cholera and related toxins from the plasma membrane to endoplasmic reticulm. Mol Biol Cell 14:4783-93 (2003) doi:10.1091/mbc.E03-06-0354
  Fasano A. Toxins and the gut: role in human disease. Gut 50 Suppl 3:III9-14 (2002) doi:10.1136/gut.50.suppl_3.iii9
  Uzzau S and Fasano A. Cross-talk between enteric pathogens and the intestine. Cell Microbiol 2:83-9 (2000) doi:10.1046/j.1462-5822.2000.00041.x
  Sandkvist M. Type II secretion and pathogenesis. Infect Immun 69:3523-35 (2001) doi:10.1128/IAI.69.6.3523-3535.2001
  Field M. Intestinal ion transport and the pathophysiology of diarrhea. J Clin Invest 111:931-43 (2003) doi:10.1172/JCI18326
  Lencer WI and Tsai B. The intracellular voyage of cholera toxin: going retro. Trends Biochem Sci 28:639-45 (2003) doi:10.1016/j.tibs.2003.10.002
  De Haan L and Hirst TR. Cholera toxin: a paradigm for multi-functional engagement of cellular mechanisms (Review). Mol Membr Biol 21:77-92 (2004) doi:10.1080/09687680410001663267
  Chinnapen DJ et al. Rafting with cholera toxin: endocytosis and trafficking from plasma membrane to ER. FEMS Microbiol Lett 266:129-37 (2007) doi:10.1111/j.1574-6968.2006.00545.x
  Sheahan KL et al. Autoprocessing of the Vibrio cholerae RTX toxin by the cysteine protease domain. EMBO J 26:2552-61 (2007) doi:10.1038/sj.emboj.7601700
  Fasano A. Intestinal zonulin: open sesame! Gut 49:159-62 (2001) doi:10.1136/gut.49.2.159
  PubMed ids linked to this entry: 10942706, 11032799, 11207565, 11292584, 11349009, 11454785, 11953326, 12102686, 12403808, 12671039, 13679513, 14659695, 15204437, 17156122, 17464284
